# (13E)-8alpha-hydroxylabd-13-en-15-yl-diphosphate diphosphate-lyase (sclareol forming)
KEGG reaction R10241
Also called: copal-8-ol-diphosphate diphosphate-lyase (sclareol-forming)

Equation:
Copal-8-ol diphosphate + H2O <=> Sclareol + Diphosphate

Compounds:
* H2O (C00001, H2O)
* Diphosphate (C00013, H4P2O7)
* Sclareol (C09183, C20H36O2)
* Copal-8-ol diphosphate (C20270, C20H38O8P2)

Substrate-product pairs:
* Sclareol / Copal-8-ol diphosphate (RC01821)

Pathways:
* Diterpenoid biosynthesis (map00904)
* Biosynthesis of secondary metabolites (map01110)

Enzymes:
* sclareol synthase (EC 4.2.3.141)

Orthologs:
* sclareol synthase (SS, K20519)

Cross-references:
* RHEA: 34462
